Left side:
- 2-phenylacetate [phenylacetate]: CHEBI:18401; formula C8H7O2, charge -1; SMILES O=C([O-])Cc1ccccc1
- ATP [ATP(4−)]: CHEBI:30616; formula C10H12N5O13P3, charge -4; SMILES Nc1ncnc2c1ncn2[C@@H]1O[C@H](COP(=O)([O-])OP(=O)([O-])OP(=O)([O-])[O-])[C@@H](O)[C@H]1O
- CoA [coenzyme A(4−)]: CHEBI:57287; formula C21H32N7O16P3S, charge -4; SMILES CC(C)(COP(=O)([O-])OP(=O)([O-])OC[C@H]1O[C@@H](n2cnc3c(N)ncnc32)[C@H](O)[C@@H]1OP(=O)([O-])[O-])[C@@H](O)C(=O)NCCC(=O)NCCS
Right side:
- phenylacetyl-CoA [phenylacetyl-CoA(4−)]: CHEBI:57390; formula C29H38N7O17P3S, charge -4; SMILES CC(C)(COP(=O)([O-])OP(=O)([O-])OC[C@H]1O[C@@H](n2cnc3c(N)ncnc32)[C@H](O)[C@@H]1OP(=O)([O-])[O-])[C@@H](O)C(=O)NCCC(=O)NCCSC(=O)Cc1ccccc1
- ADP [ADP(3−)]: CHEBI:456216; formula C10H12N5O10P2, charge -3; SMILES Nc1ncnc2c1ncn2[C@@H]1O[C@H](COP(=O)([O-])OP(=O)([O-])[O-])[C@@H](O)[C@H]1O
- phosphate [hydrogenphosphate]: CHEBI:43474; formula HO4P, charge -2; SMILES O=P([O-])([O-])O
Status: approved, chemically balanced.

Enzymes curated in Swiss-Prot (6 proteins, 3 organisms):
- Archaeoglobus fulgidus (strain ATCC 49558 / DSM 4304 / JCM 9628 / NBRC 100126 / VC-16): AF_1938, Acyl-CoA synthetase [ADP-forming] II (O28341; experimental; PMID:11790732)
- Pyrococcus furiosus (strain ATCC 43587 / DSM 3638 / JCM 8422 / Vc1): acdBII, Acyl-CoA synthetase [ADP-forming] II subunit beta (Q8TZY8; experimental; PMID:8830684); acdAII, Acyl-CoA synthetase [ADP-forming] II subunit alpha (Q8U3D6; experimental; PMID:8830684)
- Thermococcus kodakarensis (strain ATCC BAA-918 / JCM 12380 / KOD1) (Pyrococcus kodakaraensis (strain KOD1)): TK0139, Acyl-CoA synthetase [ADP-forming] II subunit alpha (Q5JFH7; experimental; PMID:17640871); TK0944, Acyl-CoA synthetase [ADP-forming] III subunit alpha (Q5JIA8; experimental; PMID:24163338); TK0943, Acyl-CoA synthetase [ADP-forming] subunit beta (Q5JIA9; experimental; PMID:17640871, PMID:24163338)

Literature: PMID:24163338, PMID:8830684

These participants make up RHEA:87563: 2-phenylacetate + ATP + CoA = phenylacetyl-CoA + ADP + phosphate
